Organism: Homo sapiens

Regulation collected from pathway and interaction resources:
Binding partners, no direction known: MDFI [HuRI, IntAct; PMID 31515488, 32296183]

Intercellular roles and location: intracellular

Target: TNP2
Identifier: Q05952
Protein name: Nuclear transition protein 2